MNXR193983: unspecific monooxygenase

Reaction: tamoxifen + a reduced flavin + O2 = afimoxifene + an oxidized flavin + H2O
Not balanced or not checked.
Compounds:
- tamoxifen (MNXM2035; chebi:41774), C26H29NO, charge 0, SMILES CC/C(C1=CC=CC=C1)=C(\C1=CC=CC=C1)C1=CC=C(OCCN(C)C)C=C1
- a reduced flavin (MNXM728238; chebi:62787), C12H11N4O2*, charge 0, SMILES [*]N1C2=CC(C)=C(C)C=C2NC2=C1NC(=O)NC2=O
- O2 (MNXM735438; chebi:15379), O2, charge 0, SMILES O=O
- afimoxifene (MNXM6155; chebi:44616), C26H29NO2, charge 0, SMILES CC/C(C1=CC=CC=C1)=C(\C1=CC=C(O)C=C1)C1=CC=C(OCCN(C)C)C=C1
- an oxidized flavin (MNXM729100; chebi:60531), C12H8N4O2*, charge -1, SMILES [*]N1C2=CC(C)=C(C)C=C2N=C2C(=O)[N-]C(=O)N=C21
- H2O (WATER; mnx:WATER), H2O, charge 0, SMILES [H]O[H]
EC numbers: 1.14.14.1 (unspecific monooxygenase)

The same reaction in each source database:
- MetaCyc RXN66-659: tamoxifen + a reduced [NADPH-hemoprotein reductase] + dioxygen => afimoxifene + an oxidized [NADPH-hemoprotein reductase] + H2O
